Organism: Homo sapiens
Source: miRTarBase
Content: experimentally tested microRNA to target interactions; genes are those of the organism named

Weak evidence from HITS-CLIP, PMID 19536157 (1):
- MAPK8IP2 (mitogen-activated protein kinase 8 interacting protein 2)

Weak evidence from HITS-CLIP, PMID 23313552 (3):
ATP6AP1, FNDC3B, MICB

Weak evidence from HITS-CLIP, PMID 23824327 (7):
- ARHGAP18 (Rho GTPase activating protein 18)
- SHISA2 (shisa family member 2)
- ARPC1B (actin related protein 2/3 complex subunit 1B)
- CNBP (CCHC-type zinc finger nucleic acid binding protein)
- SLC35E2A (solute carrier family 35 member E2A (pseudogene))
- UBE2D4 (ubiquitin conjugating enzyme E2 D4)
- FAM151B (family with sequence similarity 151 member B)

Weak evidence from HITS-CLIP, PMID 24906430 (1):
- THRA (thyroid hormone receptor alpha)

Weak evidence from HITS-CLIP, PMID 28735896 (3):
ANKLE1, MRNIP, TRAF3

Weak evidence from PAR-CLIP, PMID 20371350 (2):
ROBO4 CCDC71L

Weak evidence from PAR-CLIP, PMID 21572407 (2):
ENTPD5 TJAP1

Weak evidence from PAR-CLIP, PMID 22012620 (5):
- SERF1B (small EDRK-rich factor 1B)
- BCL7A (BAF chromatin remodeling complex subunit BCL7A)
- TPD52L3 (TPD52 like 3)
- SERF1A (small EDRK-rich factor 1A)
- ARGFX (arginine-fifty homeobox)

Weak evidence from PAR-CLIP, PMID 22100165 (3):
PRELP, HMCN1, CBARP

Weak evidence from PAR-CLIP, PMID 23446348 (2):
E2F1, RRP7A

Weak evidence from PAR-CLIP, PMID 23592263 (37):
- ABCC5 (ATP binding cassette subfamily C member 5)
- APEX1 (apurinic/apyrimidinic endodeoxyribonuclease 1)
- CALR (calreticulin)
- CD55 (CD55 molecule (Cromer blood group))
- COX10 (cytochrome c oxidase assembly factor heme A:farnesyltransferase COX10)
- CS (citrate synthase)
- DDX39B (DExD-box helicase 39B)
- EIF5AL1 (eukaryotic translation initiation factor 5A like 1)
- FARSA (phenylalanyl-tRNA synthetase subunit alpha)
- FEM1A (fem-1 homolog A)
- GNB2 (G protein subunit beta 2)
- GPAT4 (glycerol-3-phosphate acyltransferase 4)
- GPATCH3 (G-patch domain containing 3)
- HDGF (heparin binding growth factor)
- HMGA1 (high mobility group AT-hook 1)
- KHSRP (KH-type splicing regulatory protein)
- MARK2 (microtubule affinity regulating kinase 2)
- MEN1 (menin 1)
- MIDN (midnolin)
- MSN (moesin)
- MTHFSD (methenyltetrahydrofolate synthetase domain containing)
- MYH11 (myosin heavy chain 11)
- NACC1 (nucleus accumbens associated 1)
- PDE4A (phosphodiesterase 4A)
- PPP1R11 (protein phosphatase 1 regulatory inhibitor subunit 11)
- PRR12 (proline rich 12)
- SIK1 (salt inducible kinase 1)
- SIX5 (SIX homeobox 5)
- SRCIN1 (SRC kinase signaling inhibitor 1)
- STEAP3 (STEAP3 metalloreductase)
- STMN3 (stathmin 3)
- TBC1D28 (TBC1 domain family member 28)
- THSD4 (thrombospondin type 1 domain containing 4)
- TMEM109 (transmembrane protein 109)
- TXLNA (taxilin alpha)
- VPS37C (VPS37C subunit of ESCRT-I)
- ZBTB7A (zinc finger and BTB domain containing 7A)

Weak evidence from PAR-CLIP, PMID 24398324 (1):
SLC10A7

Weak evidence from PAR-CLIP, PMID 26701625 (29):
COLGALT1, CTXN1, FBRS, G6PD, SBF1, WDR45B, NCKAP5L, NACC2, RPL28, RNF185, NFIC, CBX6, CLU, EFNB1, POLR2F, SMOX, SARS1, TFAP4, WBP2, STX1A, FSCN1, ACVRL1, PRSS8, HS6ST1, DPM2,
DCAKD, ZC3H7B, CALM3, SOCS7

Weak evidence from PAR-CLIP, PMID 27292025 (5):
- RAPGEF1 (Rap guanine nucleotide exchange factor 1)
- ERCC1 (ERCC excision repair 1, endonuclease non-catalytic subunit)
- G6PC3 (glucose-6-phosphatase catalytic subunit 3)
- SLC10A3 (solute carrier family 10 member 3)
- GDE1 (glycerophosphodiester phosphodiesterase 1)

microRNA: hsa-miR-6848-5p
